Possible Homo sapiens genes, matched automatically to the figure's text: NOS1, NOS2, NOS3, ODC1, UMPS, SLC25A21, OAT, COL6A1, COL6A2, COL6A3, COL6A5, COL6A6, COL7A1, COL8A1, COL8A2, COL9A1, COL9A2, COL9A3, COL10A1, COL11A1, COL11A2, COL12A1, COL13A1, COL14A1, COL15A1, COL16A1, COL17A1, COL18A1, COL19A1, COL20A1, COL21A1, COL22A1, COL23A1, COL24A1, COL25A1, COL26A1, COL27A1, COL28A1, COL1A1, COL1A2, COL4A1, COL4A2, COL4A3, COL4A4, COL4A5, COL4A6, COL5A1, COL5A2, COL5A3

Caption: Two competing metabolic pathways for L-arginine. When UT-B is inhibited, the concentration of urea in endothelial cells increases. Excessive urea can down-regulate arginase, thereby reducing the substrate L-arginine–arginase metabolic pathway and promoting the biosynthesis pathway of NO. NO: nitric oxide; NOS: NO synthase; UT-B: urea transporter-B; ODC: ornithine decarboxylase; OAT: ornithine aminotransferase. The red sharp arrow denotes promotion/activation, while the red blunt arrow represents inhibition/blockade
Paper: The Physiological Roles and Pathological Implications of Urea Transporters in the Cardiovascular System. Guangying Shao, et al. Biomedicines. 2026 Jan;14(1). PMC12839047, F3
Pathway figure: Two competing metabolic pathways for L-arginine
